N-acyl-O-acetylneuraminate O-acetylesterase
KEGG reaction R01810

Equation:
N-Acetyl-O-acetylneuraminate + H2O <=> N-Acetylneuraminate + Acetate

Compounds:
- H2O (C00001, H2O)
- Acetate (C00033, C2H4O2)
- N-Acetylneuraminate (C00270, C11H19NO9)
- N-Acetyl-O-acetylneuraminate (C03708)

Enzymes:
- sialate O-acetylesterase (EC 3.1.1.53)

Comment:
- general reaction (see R08600 and R08601)
